MNXR200204: reaction in the MetaNetX namespace

Reaction: 4-amino-2-oxobut-3-enoate (MNXM1206732) + H(+) (MNXM1) + H2O (WATER) = Formylpyruvate (MNXM1370868) + NH4(+) (MNXM729302)
Mass and charge balanced.

The same reaction in each source database:
- MetaCyc RXN-23669: 4-amino-2-oxobut-3-enoate + H2O => 3-formylpyruvate + ammonium
